Organism: Neisseria meningitidis serogroup A / serotype 4A (strain DSM 15465 / Z2491)

Sub-pathway: isopentenyl diphosphate from 1-deoxy-D-xylulose 5-phosphate
Step 1 of 6: 1-deoxy-D-xylulose 5-phosphate reductoisomerase, gene dxr (NMA0083), UniProt Q9JX33, EC 1.1.1.267
  1-deoxy-D-xylulose 5-phosphate + NADPH + H(+) => 2-C-methyl-D-erythritol 4-phosphate + NADP(+) [RHEA:13717]
  Cofactors: Mg(2+), Mn(2+)
  Evidence for the pathway: by sequence model
Step 2 of 6: 2-C-methyl-D-erythritol 4-phosphate cytidylyltransferase, gene ispD (NMA1713), UniProt Q9JTM3, EC 2.7.7.60
  2-C-methyl-D-erythritol 4-phosphate + CTP + H(+) = 4-CDP-2-C-methyl-D-erythritol + diphosphate [RHEA:13429]
  Evidence for the pathway: by sequence model
Step 3 of 6: 4-diphosphocytidyl-2-C-methyl-D-erythritol kinase, gene ispE (NMA1092), UniProt Q9JUX8, EC 2.7.1.148
  4-CDP-2-C-methyl-D-erythritol + ATP = 4-CDP-2-C-methyl-D-erythritol 2-phosphate + ADP + H(+) [RHEA:18437]
  Evidence for the pathway: by sequence model
Step 4 of 6: 2-C-methyl-D-erythritol 2,4-cyclodiphosphate synthase, gene ispF (NMA1712), UniProt Q9JTM4, EC 4.6.1.12
  4-CDP-2-C-methyl-D-erythritol 2-phosphate = 2-C-methyl-D-erythritol 2,4-cyclic diphosphate + CMP [RHEA:23864]
  Cofactors: a divalent metal cation
  Function: Involved in the biosynthesis of isopentenyl diphosphate (IPP) and dimethylallyl diphosphate (DMAPP), two major building blocks of isoprenoid compounds. Catalyzes the conversion of 4-diphosphocytidyl-2-C-methyl-D-erythritol 2-phosphate (CDP-ME2P) to 2-C-methyl-D-erythritol 2,4-cyclodiphosphate (ME-CPP) with a corresponding release of cytidine 5-monophosphate (CMP).
  Evidence for the pathway: by sequence model
Step 5 of 6: 4-hydroxy-3-methylbut-2-en-1-yl diphosphate synthase (flavodoxin), gene ispG (NMA1524), UniProt Q9JU34, EC 1.17.7.3
  (2E)-4-hydroxy-3-methylbut-2-enyl diphosphate + oxidized [flavodoxin] + H2O + 2 H(+) = 2-C-methyl-D-erythritol 2,4-cyclic diphosphate + reduced [flavodoxin] [RHEA:43604]
  Cofactors: [4Fe-4S] cluster
  Function: Converts 2C-methyl-D-erythritol 2,4-cyclodiphosphate (ME-2,4cPP) into 1-hydroxy-2-methyl-2-(E)-butenyl 4-diphosphate.
  Evidence for the pathway: by sequence model
Step 6 of 6: 4-hydroxy-3-methylbut-2-enyl diphosphate reductase, gene ispH (NMA0624), UniProt P65191, EC 1.17.7.4
  isopentenyl diphosphate + 2 oxidized [2Fe-2S]-[ferredoxin] + H2O = (2E)-4-hydroxy-3-methylbut-2-enyl diphosphate + 2 reduced [2Fe-2S]-[ferredoxin] + 2 H(+) [RHEA:24488]
  dimethylallyl diphosphate + 2 oxidized [2Fe-2S]-[ferredoxin] + H2O = (2E)-4-hydroxy-3-methylbut-2-enyl diphosphate + 2 reduced [2Fe-2S]-[ferredoxin] + 2 H(+) [RHEA:24825]
  Cofactors: [4Fe-4S] cluster
  Evidence for the pathway: by sequence model

Pathway: isopentenyl diphosphate biosynthesis via DXP pathway (isoprenoid biosynthesis) in Neisseria meningitidis serogroup A / serotype 4A (strain DSM 15465 / Z2491).
